Pathway: ppGpp biosynthesis
Organism: Escherichia coli O9:H4 (strain HS)

Class: Purine metabolism

Sub-pathway: ppGpp from GTP
Step 2 of 2: Guanosine-5'-triphosphate,3'-diphosphate pyrophosphatase, gene gppA (EcHS_A3995), UniProt A8A6N3, EC 3.6.1.40
  guanosine 3'-diphosphate 5'-triphosphate + H2O = guanosine 3',5'-bis(diphosphate) + phosphate + H(+) [RHEA:13073]
  Evidence for the pathway: by sequence model
